Organism: Streptococcus uberis (strain ATCC BAA-854 / 0140J)

Sub-pathway: D-ribose 5-phosphate from D-ribulose 5-phosphate (non-oxidative stage)
Step 1 of 1: Ribose-5-phosphate isomerase A, gene rpiA (SUB1050), UniProt B9DUK4, EC 5.3.1.6
  aldehydo-D-ribose 5-phosphate = D-ribulose 5-phosphate [RHEA:14657]
  Function: Catalyzes the reversible conversion of ribose-5-phosphate to ribulose 5-phosphate.
  Evidence for the pathway: by sequence model

Pathway: pentose phosphate pathway (carbohydrate degradation) in Streptococcus uberis (strain ATCC BAA-854 / 0140J).
